ARHGAP25 (Rho GTPase activating protein 25)
Signalling relations curated in SPIKE. Organism: Homo sapiens.

Member of: RhoGAPs (family)